Pathway: S-adenosyl-L-methionine biosynthesis
Organism: Lactobacillus acidophilus (strain ATCC 700396 / NCK56 / N2 / NCFM)

Class: Amino-acid biosynthesis

Sub-pathway: S-adenosyl-L-methionine from L-methionine
Step 1 of 1: S-adenosylmethionine synthase, gene metK (LBA1622), UniProt Q5FIN8, EC 2.5.1.6
  L-methionine + ATP + H2O = S-adenosyl-L-methionine + phosphate + diphosphate [RHEA:21080]
  Cofactors: Mg(2+), K(+)
  Location: Cytoplasm
  Function: Catalyzes the formation of S-adenosylmethionine (AdoMet) from methionine and ATP. The overall synthetic reaction is composed of two sequential steps, AdoMet formation and the subsequent tripolyphosphate hydrolysis which occurs prior to release of AdoMet from the enzyme.
  Evidence for the pathway: by sequence model
